MNXR114953: 4-methylphenol dehydrogenase (hydroxylating)

Reaction: 4 H(+) (MNXM1) + 4-hydroxybenzaldehyde (MNXM577) + 4 Cu(+) (MNXM734750) = 4 Cu(2+) (MNXM731166) + 4-methylphenol (MNXM828) + H2O (WATER)
Mass and charge balanced.
Compounds:
- H(+) (MNXM1; mnx:PROTON), H, charge 1, SMILES [H+]
- 4-hydroxybenzaldehyde (MNXM577; chebi:17597), C7H6O2, charge 0, SMILES O=CC1=CC=C(O)C=C1
- Cu(+) (MNXM734750; chebi:49552), Cu, charge 1, SMILES [Cu+]
- Cu(2+) (MNXM731166; chebi:29036), Cu, charge 2, SMILES [Cu+2]
- 4-methylphenol (MNXM828; chebi:17847), C7H8O, charge 0, SMILES CC1=CC=C(O)C=C1
- H2O (WATER; mnx:WATER), H2O, charge 0, SMILES [H]O[H]
EC numbers: 1.17.9.1 (4-methylphenol dehydrogenase (hydroxylating))

The same reaction in each source database:
- MetaCyc 1.17.99.1-RXN: 4-methylphenol + H2O + 4 an oxidized azurin => 4-hydroxybenzaldehyde + 4 a reduced azurin + 4 H+
